# LrpA regulon

Organism: Bacillus subtilis 168
Source: DBTBS 4.1
Positions: relative to the transcription start

transcriptional regulator (Lrp/AsnC family). Negative regulation of glyA transcription and KinB-dependent sporulation; alternate gene name: yddO

Repressed targets (1):
- glyA, serine hydroxymethyltransferase: SigA promoter, Dartois V, et al. (1997): DB

Regulator gene: transcriptional regulator (Lrp/AsnC family)
Factor type: Lrp/AsnC
